# thioglucoside glucohydrolase
KEGG reaction R01237

## Equation
Thioglucoside + H2O <=> Thiol + Sugar

## Compounds
  H2O (C00001, H2O)
  Thiol (C00145, HSR)
  Thioglucoside (C02085, C6H11O5SR)
  Sugar (C11477)

## Substrate-product pairs
  Thiol / Thioglucoside (RC00474)

## Enzymes
  3.3.1.1 Transferred to (EC 3.2.1.147)
